Organism: Brucella melitensis biotype 1 (strain ATCC 23456 / CCUG 17765 / NCTC 10094 / 16M)

Member: Fructose-1,6-bisphosphatase class 1, gene fbp (BMEII0422), UniProt Q8YCV6, EC 3.1.3.11
  beta-D-fructose 1,6-bisphosphate + H2O = beta-D-fructose 6-phosphate + phosphate [RHEA:11064]
  Cofactors: Mg(2+)
  Location: Cytoplasm
  Evidence for the pathway: by sequence model
Member: Phosphoenolpyruvate carboxykinase (ATP), gene pckA (BMEI2037), UniProt Q8YE41, EC 4.1.1.49
  oxaloacetate + ATP = phosphoenolpyruvate + ADP + CO2 [RHEA:18617]
  Cofactors: Mn(2+)
  Location: Cytoplasm
  Evidence for the pathway: by sequence model
Member: Glucose-6-phosphate isomerase, gene pgi (BMEI1636), UniProt Q8YF86, EC 5.3.1.9
  alpha-D-glucose 6-phosphate = beta-D-fructose 6-phosphate [RHEA:11816]
  Location: Cytoplasm
  Evidence for the pathway: by sequence model
Member: Triosephosphate isomerase, gene tpiA (BMEI0846), UniProt Q8YHF5, EC 5.3.1.1
  D-glyceraldehyde 3-phosphate = dihydroxyacetone phosphate [RHEA:18585]
  Location: Cytoplasm
  Function: Involved in the gluconeogenesis. Catalyzes stereospecifically the conversion of dihydroxyacetone phosphate (DHAP) to D-glyceraldehyde-3-phosphate (G3P).
  Evidence for the pathway: by sequence model

Pathway: gluconeogenesis (carbohydrate biosynthesis) in Brucella melitensis biotype 1 (strain ATCC 23456 / CCUG 17765 / NCTC 10094 / 16M).
